Physostigmine
Bos taurus, Comparative Toxicogenomics Database, MeSH D010830

Physostigmine results in decreased activity of protein:
- ACHE (PMID 32795450)

Effects on cell and tissue processes:
- Physostigmine results in decreased cholinesterase activity, in Plasma (PMID 32795450)
